TGFB signaling pathway TGFB is secreted in a latent form and activation is mediated by several molecules including furin and emilin
Transforming Growth Factor-β Signaling Pathway in Patients with Kawasaki Disease. Chisato Shimizu, et al. Circ Cardiovasc Genet. ;4(1):16-25. PMC3073847, Figure 1

TGF-β signaling pathway TGF-β is secreted in a latent form and activation is mediated by several molecules including furin and emilin. Active TGF-β peptides (TGFB1, 2, 3) bind to the Type II receptor (TGFBR2), which recruits and activates Type I receptors such as TGFBR1 or ACVRL1. The activated Type I receptor phosphorylates receptor-specific SMAD molecules: TGFBR1 phosphorylates SMAD2 and 3, and ACVRL1 phosphorylates SMAD1, 5 and 8. These activated SMADs form a larger complex with Smad4 and translocate to the nucleus where they regulate gene transcription. Accessory receptors such as ENG have a role in the balance of ACVRL1 and TGFBR1 signaling to regulate endothelial cell proliferation. In addition to the classical SMAD signaling pathway, a SMAD-independent pathway using alternative molecules such as MAP3K7 can also mediate TGF-β signaling. TGFB: Transforming growth factor-β, TGFBR: Transforming growth factor-β receptor, EMILIN1: Elastin microfibril interfacer 1, SMAD: SMAD family member, MAP3K7: Mitogen-activated protein kinase kinase kinase 7, ENG: Endoglin, ACVRL1: Activin A receptor type II-like 1, FURIN: Furin

Automatic matches of the figure's words to Homo sapiens gene names (unchecked): EMILIN1, FURIN, TGFBR2, ACVRL1, TGFBR1, ENG, SMAD2, SMAD5, SMAD1, SMAD4, MAP3K7
